Deoxyguanosinetriphosphate triphosphohydrolase (dgt, b0160, UniProt P15723); also called dGTP triphosphohydrolase, dGTPase

Organism: Escherichia coli K-12 MG1655
EC: 3.1.5.1
Location: Cytoplasmic
General function: Involved in magnesium ion binding
Specific function: dGTPase preferentially hydrolyzes dGTP over the other canonical NTPs

Metabolites:
Deoxyguanosine; dGTP; Guanosine; Guanosine triphosphate; Triphosphate; Water

Gene Ontology:
Function: binding; catalytic activity; cation binding; dGTPase activity; hydrolase activity; hydrolase activity, acting on ester bonds; ion binding; magnesium ion binding; metal ion binding; phosphoric ester hydrolase activity; triphosphoric monoester hydrolase activity
Process: cellular nitrogen compound metabolic process; GTP metabolic process; metabolic process; nitrogen compound metabolic process; nucleobase, nucleoside and nucleotide metabolic process; nucleobase, nucleoside, nucleotide and nucleic acid metabolic process; nucleoside phosphate metabolic process; nucleotide metabolic process; purine nucleoside triphosphate metabolic process; purine nucleotide metabolic process; purine ribonucleoside triphosphate metabolic process

References:
PMID 9278503, PMID 8202364, PMID 16738553, PMID 2165018, PMID 2826481, PMID 2157212